diacylglyceryl-N,N,N-trimethylhomoserine (18:1(9Z)/18:4(5Z,9Z,12Z,15Z)) (cpd30271) in ModelSEED biochemistry

Formed in:
- 2 NADH + O2 + 2 H+ + diacylglyceryl-N,N,N-trimethylhomoserine (18:1(9Z)/18:3(5Z,9Z,12Z)) <=> 2 H2O + 2 NAD + diacylglyceryl-N,N,N-trimethylhomoserine (18:1(9Z)/18:4(5Z,9Z,12Z,15Z)) (rxn34941)
Consumed in:
- 2 NADH + O2 + 2 H+ + diacylglyceryl-N,N,N-trimethylhomoserine (18:1(9Z)/18:4(5Z,9Z,12Z,15Z)) <=> 2 H2O + 2 NAD + diacylglyceryl-N,N,N-trimethylhomoserine (18:2(9Z,12Z)/18:4(5Z,9Z,12Z,15Z)) (rxn34947)